MECOM (MDS1 and EVI1 complex locus)
Signalling relations curated in SPIKE. Organism: Homo sapiens.

- Upstream: ATM regulates (effect not stated) MECOM by phosphorylation [Matsuoka 2007, PMID 17525332]
- Interacts with: CREBBP (IP) [PMID 16713569]; CTBP1 (IP) [PMID 16713569]; HDAC1 (IP) [PMID 16713569]